Pathway: 7-cyano-7-deazaguanine biosynthesis
Organism: Parabacteroides distasonis (strain ATCC 8503 / DSM 20701 / CIP 104284 / JCM 5825 / NCTC 11152)

Class: Purine metabolism

Member: 7-cyano-7-deazaguanine synthase, gene queC (BDI_3912), UniProt A6LIS9, EC 6.3.4.20
  7-carboxy-7-carbaguanine + NH4(+) + 2 ATP => 7-cyano-7-carbaguanine + 2 AMP + 2 diphosphate + 2 H(+) [RHEA:27982]
  7-carboxy-7-carbaguanine + ATP + H(+) => 7-carboxyadenylyl-7-carbaguanine + diphosphate [RHEA:85175]
  7-carboxyadenylyl-7-carbaguanine + NH4(+) => 7-amido-7-carbaguanine + AMP + 2 H(+) [RHEA:85179]
  7-amido-7-carbaguanine + ATP => 7-iminomethyladenylyl-7-carbaguanine + diphosphate [RHEA:85183]
  7-iminomethyladenylyl-7-carbaguanine => 7-cyano-7-carbaguanine + AMP + H(+) [RHEA:85187]
  Cofactors: Zn(2+)
  Function: Catalyzes the ATP-dependent conversion of 7-carboxy-7-deazaguanine (CDG) to 7-cyano-7-deazaguanine (preQ(0)).
  Evidence for the pathway: by sequence model
